# Lanolin alcohols (NF)
KEGG drug D04663
Also called: Eucerin

Efficacy
* Pharmaceutic aid (emulsifying)

Cross-references
* CAS: 8027-33-6
* PubChem: 47206505
* NIKKAJI: J649.174J
